MNXR103798: RE3121

Reaction: H(+) + 3-oxo-(7Z,10Z,13Z,16Z,19Z)-docosapentaenoyl-CoA + NADPH = NADP(+) + 3(S)-hydroxy-docosa-7,10,13,16,19-all-cis-pentaenoyl-CoA
Mass and charge balanced.
Compounds:
- H(+) (MNXM1; mnx:PROTON), H, charge 1, SMILES [H+]
- 3-oxo-(7Z,10Z,13Z,16Z,19Z)-docosapentaenoyl-CoA (MNXM730960; chebi:73863), C43H62N7O18P3S, charge -4, SMILES CC/C=C\C/C=C\C/C=C\C/C=C\C/C=C\CCCC(=O)CC(=O)SCCNC(=O)CCNC(=O)[C@H](O)C(C)(C)COP(=O)([O-])OP(=O)([O-])OC[C@H]1O[C@@H](N2C=NC3=C2N=CN=C3N)[C@H](O)[C@@H]1OP(=O)([O-])[O-]
- NADPH (MNXM738702; chebi:57783), C21H26N7O17P3, charge -4, SMILES NC(=O)C1=CN([C@@H]2O[C@H](COP(=O)([O-])OP(=O)([O-])OC[C@H]3O[C@@H](N4C=NC5=C4N=CN=C5N)[C@H](OP(=O)([O-])[O-])[C@@H]3O)[C@@H](O)[C@H]2O)C=CC1
- NADP(+) (MNXM5; chebi:58349), C21H25N7O17P3, charge -3, SMILES NC(=O)C1=CC=C[N+]([C@@H]2O[C@H](COP(=O)([O-])OP(=O)([O-])OC[C@H]3O[C@@H](N4C=NC5=C4N=CN=C5N)[C@H](OP(=O)([O-])[O-])[C@@H]3O)[C@@H](O)[C@H]2O)=C1
- 3(S)-hydroxy-docosa-7,10,13,16,19-all-cis-pentaenoyl-CoA (MNXM730942; biggM:CE4817), C43H64N7O18P3S, charge -4, SMILES CC/C=C\C/C=C\C/C=C\C/C=C\C/C=C\CCCC(O)CC(=O)SCCNC(=O)CCNC(=O)C(O)C(C)(C)COP(=O)([O-])OP(=O)([O-])OCC1O[C@H](N2C=NC3=C2N=CN=C3N)C(O)C1OP(=O)([O-])[O-]

The same reaction in each source database:
- BiGG RE3121C (RE3121): Nicotinamide adenine dinucleotide phosphate + 3(S)-hydroxy-docosa-7,10,13,16,19-all-cis-pentaenoyl-CoA = H+ + Nicotinamide adenine dinucleotide phosphate - reduced + 3-oxo-docosa-7,10,13,16,19-all-cis-pentaenoyl-CoA
